# Transferred to 5.4.4.9
EC 1.97.1.2
Class: Oxidoreductases > Other oxidoreductases > Sole sub-subclass for oxidoreductases that do not belong in the other subclasses

Pathways
* Aminobenzoate degradation (map00627)
* Microbial metabolism in diverse environments (map01120)

Comment
* Transferred entry: pyrogallol hydroxytransferase, now classified as EC 5.4.4.9, pyrogallol hydroxytransferase.

History
* EC 1.97.1.2 created 1992, deleted 2024
